An enzyme

## Reaction
* (1) 1-hexacosanoyl-2-acyl-[phosphoglycerolipid] + 2 ferrocytochrome b5 + O2 + 2 H+ = 1-[(17Z)-hexacos-17-enoyl]-2-acyl-[phosphoglycerolipid] + 2 ferricytochrome b5 + 2 H2O
* (2) 1-tetracosanoyl-2-acyl-[phosphoglycerolipid] + 2 ferrocytochrome b5 + O2 + 2 H+ = 1-[(15Z)-tetracos-15-enoyl]-2-acyl-[phosphoglycerolipid] + 2 ferricytochrome b5 + 2 H2O

## Reactions in KEGG
* 1-Hexacosanoyl-2-acyl-[phosphoglycerolipid] + 2 Ferrocytochrome b5 + Oxygen + 2 H+ <=> 1-[(17Z)-Hexacos-17-enoyl]-2-acyl-[phosphoglycerolipid] + 2 Ferricytochrome b5 + 2 H2O (R12233)
* 1-Tetracosanoyl-2-acyl-[phosphoglycerolipid] + 2 Ferrocytochrome b5 + Oxygen + 2 H+ <=> 1-[(15Z)-Tetracos-15-enoyl]-2-acyl-[phosphoglycerolipid] + 2 Ferricytochrome b5 + 2 H2O (R12234)

## Substrates
* 1-hexacosanoyl-2-acyl-[phosphoglycerolipid]; ferrocytochrome b5; O2; H+; 1-tetracosanoyl-2-acyl-[phosphoglycerolipid]

## Products
* 1-[(17Z)-hexacos-17-enoyl]-2-acyl-[phosphoglycerolipid]; ferricytochrome b5; H2O; 1-[(15Z)-tetracos-15-enoyl]-2-acyl-[phosphoglycerolipid]

This enzyme is very-long-chain acyl-lipid omega-9 desaturase.
EC 1.14.19.75
Class: Oxidoreductases > Acting on paired donors, with incorporation or reduction of molecular oxygen > With oxidation of a pair of donors resulting in the reduction of O2 to two molecules of water
Systematic name: very-long-chain acyl-[glycerolipid],ferrocytochrome b5:oxygen oxidoreductase (omega9,omega8-cis-dehydrogenating)
Also called: ADS2 (gene name)

## Comment
* The enzyme, characterized from the plant Arabidopsis thaliana, acts on both 24:0 and 26:0 fatty acids, introducing a cis double bond at a position 9 carbons from the methyl end. These very-long-chain fatty acids are found as a minor component of seed lipids, but also in the membrane phosphatidylethanolamine and phosphatidylserine, in sphingolipids, as precursors and components of cuticular and epicuticular waxes, and in suberin.

## Orthologs
* very-long-chain acyl-lipid omega-9 desaturase (ADS2, K23119): Arabidopsis ADS2

## History
* EC 1.14.19.75 created 2018

## References
* Fukuchi-Mizutani M et al. Characterization of delta 9 acyl-lipid desaturase homologues from Arabidopsis thaliana. Plant Cell Physiol 39:247-53 (1998) PMID:9559566
* Smith MA et al. Involvement of Arabidopsis ACYL-COENZYME A DESATURASE-LIKE2 (At2g31360) in the biosynthesis of the very-long-chain monounsaturated fatty acid components of membrane lipids. Plant Physiol 161:81-96 (2013) PMID:23175755
